Glycolysis in Rhodopseudomonas palustris (strain ATCC BAA-98 / CGA009)

Class: Carbohydrate degradation

Sub-pathway: pyruvate from D-glyceraldehyde 3-phosphate
Step 2 of 5: Phosphoglycerate kinase, gene pgk (RPA0943), UniProt P62419, EC 2.7.2.3
  (2R)-3-phosphoglycerate + ATP = (2R)-3-phospho-glyceroyl phosphate + ADP [RHEA:14801]
  Location: Cytoplasm
  Evidence for the pathway: by sequence model
Step 3 of 5: 2,3-bisphosphoglycerate-independent phosphoglycerate mutase, gene gpmI (RPA0340), UniProt Q6NCX7, EC 5.4.2.12
  (2R)-2-phosphoglycerate = (2R)-3-phosphoglycerate [RHEA:15901]
  Cofactors: Mn(2+)
  Evidence for the pathway: by sequence model
Step 4 of 5: Enolase, gene eno (RPA2874), UniProt Q6N5U6, EC 4.2.1.11
  (2R)-2-phosphoglycerate = phosphoenolpyruvate + H2O [RHEA:10164]
  Cofactors: Mg(2+)
  Location: Cytoplasm. Secreted. Cell surface
  Evidence for the pathway: by sequence model
